Intracellular Signalling Through Prostacyclin Receptor and Prostacyclin (SMP0000354, PW000452)

Organism: Homo sapiens
Category: Metabolite Pathway / Signaling

Reactions:
1. Myosin light chain 3 (MYL3) => Phosphate + Myosin light chain 3 (MYL3); catalysed by Myosin light chain kinase, smooth muscle (MYLK); EC 2.7.11.18; in Cytosol
2. Myosin light chain kinase, smooth muscle (MYLK) => Myosin light chain kinase, smooth muscle (MYLK) + Phosphate; catalysed by cAMP-dependent protein kinase catalytic subunit beta (PRKACB); EC 2.7.11.11; in Cytosol
3. Transport: Prostaglandin I2 [Extracellular Space] => Prostaglandin I2 [Cytosol]; transporter: Prostacyclin receptor (PTGIR)
4. Adenosine triphosphate => Pyrophosphate + cAMP; in Cytosol
5. cAMP => cAMP-dependent protein kinase catalytic subunit beta (PRKACB) + cAMP; catalysed by cAMP-dependent protein kinase catalytic subunit beta (PRKACB); EC 2.7.11.11; in Cytosol
6. Guanosine triphosphate + Prostacyclin receptor (PTGIR) => Guanosine diphosphate + Prostacyclin receptor (PTGIR) + Guanine nucleotide-binding protein G(s) subunit alpha isoforms short (GNAS) + Guanine nucleotide-binding protein gamma-beta (GNGT1, GNB1); catalysed by Guanine nucleotide-binding protein alpha-beta-gamma (GNGT1, GNB1, GNAS); in Cell Membrane
7. Adenylate cyclase type 2 (ADCY2) + Guanine nucleotide-binding protein G(s) subunit alpha isoforms short (GNAS) => Adenylate cyclase type 2 (ADCY2) + Guanine nucleotide-binding protein G(s) subunit alpha isoforms short (GNAS) (the change is not specified); in Cell Membrane

Linked pathways:
Muscle/Heart Contraction via Myosin light chain 3; Vasodilation via Myosin light chain kinase, smooth muscle; Platelet Aggregation via cAMP

Proteins:
Myosin light chain kinase, smooth muscle (MYLK, Q15746); Gβ (GNB1, P62873); cAMP-dependent protein kinase catalytic subunit beta (PRKACB, P22694); Guanine nucleotide-binding protein G(T) subunit gamma-T1 (GNGT1, P63211); Guanine nucleotide-binding protein G(s) subunit alpha isoforms short (GNAS, P63092); Adenylate cyclase type 2 (ADCY2, Q08462); Myosin light chain 3 (MYL3, P08590); Prostacyclin receptor (PTGIR, P43119)

Metabolites:
Adenosine triphosphate; Guanosine diphosphate; Guanosine triphosphate; Phosphate; Prostaglandin I2; Pyrophosphate; cAMP

Description:
Cyclooxygenase is the major producer of prostacyclin. Prostacyclin binding to its receptor increases vasodilation and decreases platelet aggregation. The receptor is a G-protein coupled receptor, upon its binding it activates G proteins causing the activation of adenylyl cyclase and production of cAMP messenger molecules. cAMP activates PKA (protein kinase A) which phosphorylates downstream effectors that lead to a specific cellular response.In vasodilation, the PKA activity causes phosphorylation of MLCK, decreasing its activity, resulting in dephosphorylation of MLC of myosin. This leads to smooth muscle relaxation resulting in vasodilation.

References:
PMID 7512962, PMID 7514139, PMID 7923647, PMID 3093273, PMID 3131741, PMID 3127824, PMID 14702039, PMID 15372022, PMID 15489334, PMID 2342480